New Insights on the Uptake and Trafficking of Coenzyme Q
New Insights on the Uptake and Trafficking of Coenzyme Q. Michael D. Guile, et al. Antioxidants (Basel). 2023 Jul;12(7):1391. PMC10376127, F2

Coenzyme Q biosynthetic pathway. The dashed arrows indicate decarboxylation and hydroxylation steps that are catalyzed by unknown enzyme(s), thus resulting in an uncertainty in the order of reactions. Intermediates in the pathway include 4-HPP, 4-hydroxyphenylpyruvate; 4-HMA, 4-hydroxymandelate; 4-Hbz, 4-hydroxybenzaldehyde; 4-HB, 4-hydroxybenzoic acid; DMAPP, dimethylallyl pyrophosphate; IPP, isopentenyl pyrophosphate; HPB, 4-hydroxy-3-polyprenyl-benzoic acid; DHPB, 4,5-dihydroxy-3-polyprenylbenzoic acid; HMPB, 4-hydroxy-5-methoxy-3-polyprenylbenzoic acid; DHP, 4,5-dihydroxy-3-polyprenylphenol; DDMQH2, 2-methoxy-6-polyprenyl-1,4-benzohydroquinone; DMQH2, 2-methoxy-5-methyl-6-polyprenyl-1,4-benzohydroquinone; DMeQH2, 3-methyl-6-methoxy-2-polyprenyl-1,4,5-benzenetriol; n is the number of isoprene units in the polyisoprenyl tail. Yeast can also utilize p-aminobenzoic acid as a ring precursor, and its prenylation by Coq2 produces the early intermediate 4-amino-3-polyprenyl-benzoic acid (HAB, []). Adapted with permission from Wang et al. []. Created with Biorender.com (accessed on 28 June 2023).

Automatic matches of the figure's words to Homo sapiens gene names (unchecked): PDSS2, PDSS1, COQ2, COQ3, COQ5, FDX1, COQ6, FDXR, FDX2, COQ7, ALDH3A1, KLHL27, HT, COQ4, COQ9, COQ8A, COQ8B, COQ10A, COQ10B
